Non-coding RNAs regulating the epithelial-mesenchymal transition (EMT) in skin cancers
Non-coding RNA transcripts and their exosomal counterparts in the pathogenesis, diagnosis, and treatment of skin cancers, with a focus on melanoma. Linjing Zou, et al. Front Mol Biosci. 2026 Jan 29;13(NA). PMC12894016, F2

Non-coding RNAs regulating the epithelial-mesenchymal transition (EMT) in skin cancers. Oncogenic ncRNAs promote EMT via pathways such as CADM1, PI3K/AKT, and EMT transcription factors, while tumor-suppressive ncRNAs inhibit this process

Candidate Homo sapiens genes, from OCR of the figure and alias matching: ZEB1, H19, MIR675, HOTAIR, MIAT, CDH1, CDH2, ITGA9
